RHEA:59060: (20S)-ginsenoside Rg3 + H2O = (20S)-ginsenoside Rh2 + D-glucose

Participants:
- (20S)-ginsenoside Rg3: CHEBI:67991; formula C42H72O13, charge 0; SMILES CC(C)=CCC[C@](C)(O)[C@H]1CC[C@]2(C)[C@@H]1[C@H](O)C[C@@H]1[C@@]3(C)CC[C@H](O[C@@H]4O[C@H](CO)[C@@H](O)[C@H](O)[C@H]4O[C@@H]4O[C@H](CO)[C@@H](O)[C@H](O)[C@H]4O)C(C)(C)[C@@H]3CC[C@]12C
- H2O [water]: CHEBI:15377; formula H2O, charge 0; SMILES O
- (20S)-ginsenoside Rh2: CHEBI:77147; formula C36H62O8, charge 0; SMILES CC(C)=CCC[C@](C)(O)[C@H]1CC[C@]2(C)[C@@H]1[C@H](O)C[C@@H]1[C@@]3(C)CC[C@H](O[C@@H]4O[C@H](CO)[C@@H](O)[C@H](O)[C@H]4O)C(C)(C)[C@@H]3CC[C@]12C
- D-glucose [D-glucopyranose]: CHEBI:4167; formula C6H12O6, charge 0; SMILES OC[C@H]1OC(O)[C@H](O)[C@@H](O)[C@@H]1O
Reaction SMILES (left to right): [H][C@]12C[C@@H](O)[C@]3([H])[C@@]([H])([C@@](C)(O)CCC=C(C)C)CC[C@@]3(C)[C@]1(C)CC[C@@]1([H])C(C)(C)[C@@H](O[C@@H]3O[C@H](CO)[C@@H](O)[C@H](O)[C@H]3O[C@@H]3O[C@H](CO)[C@@H](O)[C@H](O)[C@H]3O)CC[C@]21C.[H]O[H]>>[H][C@]12C[C@@H](O)[C@]3([H])[C@@]([H])([C@@](C)(O)CCC=C(C)C)CC[C@@]3(C)[C@]1(C)CC[C@@]1([H])C(C)(C)[C@@H](O[C@@H]3O[C@H](CO)[C@@H](O)[C@H](O)[C@H]3O)CC[C@]21C.OC[C@H]1OC(O)[C@H](O)[C@@H](O)[C@@H]1O
Status: approved, chemically balanced.
Cross-references: MetaCyc RXN-11142

Literature: PMID:11456082
